Causal activity model. Organism: Danio rerio.

1. activity of procb [mutant phenotype: PMID 39661534]
   is causally upstream of or within regulation of blood coagulation [mutant phenotype: PMID 39661534]

Gene products: procb

Model: Regulation of blood coagulation enabled by procb Drer